Research progress of signaling pathways of the natural substances intervene dyslipidemia (Review)
Research progress of signaling pathways of the natural substances intervene dyslipidemia (Review). Ningning Cao, et al. Exp Ther Med. 2022 Aug;24(2):494. PMC9257764, F6

cAMP signaling pathway in dyslipidemia. cAMP binds to the regulatory subunit of PKA, phosphorylates and activates HSL, thereby regulating lipid metabolism. Arrows represent stimulatory modifications. The picture was generated using Adobe Illustrator CC version 23.0 (Adobe Systems, Inc.). GH, growth hormone; GPCRs, G protein-coupled receptors; AC, adenylyl cyclase; cAMP, cyclic adenosine monophosphate; ATP, adenosine triphosphate; GTP, guanosine triphosphate; GDP, guanosine diphosphate; PDEs, phosphodiesterases; PKA, protein kinase A; HSL, hormone sensitive lipase; P, phosphate group; G, G-protein; R, regulatory subunit; C, catalytic subunit.
